Phenylisopropyladenosine
Mus musculus, Comparative Toxicogenomics Database, MeSH D010660

Effects on cell and tissue processes:
- Phenylisopropyladenosine results in increased glycogen catabolic process, in Cerebral Cortex (PMID 3018195)
- Phenylisopropyladenosine inhibits the reaction [TNF protein results in increased triglyceride biosynthetic process], in Liver (PMID 30359672)
